Organism: Homo sapiens
Category: Metabolite Pathway / Drug Action

## Compounds and other labels in the diagram
Sulfamerazine

Pathway: Sulfamerazine Drug Metabolism Action Pathway (SMP0143784, PW145452)